usp25 (ZFIN:ZDB-GENE-040426-2847)
Organism: Danio rerio
Type: Gene Ontology causal activity model

Annotated activities:
- usp25 acts causally upstream of or within cranial skeletal system development [mutant phenotype: PMID 28450118]
- usp25 acts causally upstream of or within dorsal/ventral pattern formation [mutant phenotype: PMID 20040115]